Reaction: FADH2 + 6-sulfo-D-quinovose + H(+) + O2 = FAD + 6-dehydro-D-glucose + sulfite + H2O
Mass and charge balanced.
Compounds:
- FADH2 (MNXM1105762; chebi:58307), C27H33N9O15P2, charge -2, SMILES CC1=CC2=C(C=C1C)N(C[C@H](O)[C@H](O)[C@H](O)COP(=O)([O-])OP(=O)([O-])OC[C@H]1O[C@@H](N3C=NC4=C3N=CN=C4N)[C@H](O)[C@@H]1O)C1=C(N2)C(=O)NC(=O)N1
- 6-sulfo-D-quinovose (MNXM1372426; chebi:77132), C6H11O8S, charge -1, SMILES O=S(=O)([O-])C[C@H]1OC(O)[C@H](O)[C@@H](O)[C@@H]1O
- H(+) (MNXM1; mnx:PROTON), H, charge 1, SMILES [H+]
- O2 (MNXM735438; chebi:15379), O2, charge 0, SMILES O=O
- FAD (MNXM1364149; chebi:57692), C27H33N9O15P2, charge 0, SMILES CC1=CC2=C(C=C1C)N(C[C@H](O)[C@H](O)[C@H](O)COP(=O)(O)OP(=O)(O)OC[C@H]1O[C@@H](N3C=NC4=C3N=CN=C4N)[C@H](O)[C@@H]1O)C1=NC(=O)NC(=O)C1=N2
- 6-dehydro-D-glucose (MNXM1376887; chebi:190013), C6H10O6, charge 0, SMILES O=C[C@H]1OC(O)[C@H](O)[C@@H](O)[C@@H]1O
- sulfite (MNXM726339; chebi:17359), O3S, charge -2, SMILES O=S([O-])[O-]
- H2O (WATER; mnx:WATER), H2O, charge 0, SMILES [H]O[H]

The same reaction in each source database:
- MetaCyc: 6-sulfo-D-quinovose + dioxygen + FADH2 => 6-dehydro-D-glucopyranose + sulfite + H2O + FAD + 2 H+

Names: sulfoquinovose monooxygenase
EC numbers: 1.14.14.181 (sulfoquinovose monooxygenase)
Source identifiers: MetaCyc RXN-22961
MetaNetX MNXR199680
